Causal activity model. Organism: Saccharomyces cerevisiae S288C.

1. activity of RCF1 [PMID 29746825]
   is causally upstream of or within mitochondrial respiratory chain complex IV assembly [PMID 29746825]

Gene products: RCF1

Model: Yeast Rcf1 29746825